Pathway figure: Proposed model of epidermal growth factor receptor (EGFR) aberrant activation and trafficking in the setting of cigarette smoke (CS)
Paper: Lung Injury and Cancer. Tzipora Goldkorn, et al. Am J Respir Cell Mol Biol. 2010 Sep;43(3):259-268. PMC2933544, F3
Text mining of the figure suggests these Homo sapiens genes: EGF, EGFR, GRB2, CS

Caption: Proposed model of epidermal growth factor receptor (EGFR) aberrant activation and trafficking in the setting of cigarette smoke (CS). (A) Under EGF exposure, c-Cbl can bind directly and indirectly to the EGFR via phospho-Tyr-1045 and Grb2, respectively, allowing receptor ubiquitination, clathrin-mediated endocytosis, and lysosomal degradation. (B) Under cigarette smoke exposure, EGFR Tyr-1045 is not phosphorylated and c-Cbl can no longer interact with EGFR; therefore, the receptor does not follow the same degradation pathway that is induced by EGF. Instead, the EGFR is stabilized at the plasma membrane and also trafficks to a perinuclear compartment where it remains active and contributes to prolonged signaling.
